Ortholog: mycoredoxin
KEGG ortholog K18917
Symbol: mrx1
EC: 1.20.4.3

Functional classification
* KEGG Orthology (KO) > Not Included in Pathway or Brite > Unclassified: metabolism > Enzymes with EC numbers
* Enzymes > 1. Oxidoreductases > 1.20  Acting on phosphorus or arsenic in donors > 1.20.4  With disulfide as acceptor > 1.20.4.3  mycoredoxin

Genes in model organisms
* Mycobacterium tuberculosis H37Rv: Rv3198A

Cross-references
* COG: COG0695

References
* Ordonez E et al. Arsenate reductase, mycothiol, and mycoredoxin concert thiol/disulfide exchange. J Biol Chem 284:15107-16 (2009) doi:10.1074/jbc.M900877200
